MNXR195761: 2-(hydroxymethyl)-3-(acetamidomethylene)succinate amidohydrolase

Reaction: 2-(Hydroxymethyl)-3-(acetamidomethylene)succinate (MNXM1371406) + 2 H2O (WATER) = CO2 (MNXM13) + H(+) (MNXM1) + acetate (MNXM26) + 2-(hydroxymethyl)-4-oxobutanoate (MNXM4277) + NH4(+) (MNXM729302)
Mass and charge balanced.
EC numbers: 3.5.1.66 (2-(hydroxymethyl)-3-(acetamidomethylene)succinate hydrolase)

The same reaction in each source database:
- KEGG R04397 (2-(hydroxymethyl)-3-(acetamidomethylene)succinate amidohydrolase): 2-(Hydroxymethyl)-3-(acetamidomethylene)succinate + 2 H2O <=> Acetate + 2-(Hydroxymethyl)-4-oxobutanoate + Ammonia + CO2
- MetaCyc 3.5.1.66-RXN: 2-(hydroxymethyl)-3-(acetamidomethylene)succinate + 2 H2O + H+ => 2-hydroxymethyl-4-oxobutanoate + acetate + CO2 + ammonium
- ModelSEED rxn03048 (2-(Hydroxymethyl)-3-(acetamidomethylene)succinate amidohydrolase; 2-(hydroxymethyl)-3-(acetamidomethylene)succinate amidohydrolase (deaminating, decarboxylating); 2-(hydroxymethyl)-3-(acetamidomethylene)succinate hydrolase; R04397; alpha-hydroxymethyl-alpha'-(N-acetylaminomethylene)succinic acid hydrolase; compound B hydrolase): 2 H2O + H+ + 2-(Acetamidomethylene)-3-(hydroxymethyl)succinate = CO2 + NH3 + Acetate + 2-(Hydroxymethyl)-4-oxobutanoate
- ModelSEED rxn41409: 2 H2O + H+ + 2-(Acetamidomethylene)-3-(hydroxymethyl)succinate = CO2 + Acetate + 2-(Hydroxymethyl)-4-oxobutanoate + NH4+
